Caption: Reaction catalyzed by carbamoyl phosphate synthetase and arginine degradation pathways. (A) Carbamoyl phosphate (CP) is synthesized from bicarbonate and ammonia in a two-step, ATP-dependent reaction catalyzed by carbamoyl phosphate synthetase (CPS). Ammonia can be supplied either as free ammonia or released from glutamine by the glutamine-hydrolyzing small subunit of CPS. In the first step, bicarbonate and ammonia are condensed to form carbamate in an ATP-dependent manner. In the second step, carbamate is phosphorylated by a second ATP molecule to produce CP. (B) Arginine deiminase pathway. Arginine is first converted to citrulline and ammonia by arginine deiminase (ArcA/ADI). Citrulline is then subjected to a phosphorolysis reaction catalyzed by ornithine transcarbamoylase (ArcB/OTC) to produce ornithine and CP. Carbamate kinase (ArcC/CK) subsequently transfers the phosphate of CP to ADP, yielding ATP and carbamate, which decomposes to ammonia and bicarbonate. (C) Arginine synthetase pathway in T. kodakarensis. Arginine synthetase (ArcE; TK2200) couples the deimination of arginine directly to ATP synthesis, generating citrulline, ammonia, and ATP from ADP and inorganic phosphate. Citrulline is then cleaved by OTC (ArcB; TK0871) to ornithine and CP. CP is utilized to generate ATP by CK (ArcC; TK2158)
Paper: The arginine synthetase pathway is responsible for carbamoyl phosphate synthesis in Thermococcus kodakarensis. Yuta Michimori, et al. Front Microbiol. 2026 May 29;17(NA). PMC13260591, F1
Pathway figure: Reaction catalyzed by carbamoyl phosphate synthetase and arginine degradation pathways
